(3S)-3-hydroxy-3-methylglutaryl-CoA
Type: small molecule
Organism: Homo sapiens
Identifier: CHEBI:15467

Targets:
- (3S)-3-hydroxy-3-methylglutaryl-CoA (small molecule) up-regulates the quantity of acetoacetic acid (small molecule) as its precursor. PMID 8617516